KCNA3: pathway-derived functional interactions
Reactome functional interaction network. Organism: Homo sapiens.

KCNA3 is functionally linked, without direction, to [same complex] KCNAB1, KCNAB2, KCNAB3.